# Central spindlin complex
Organism: Caenorhabditis elegans
Complex Portal accession: CPX-3463
Assembly: Heterotetramer.

Microtubule-dependent and Rho-mediated signaling complex. Plays a key role in the formation of the central spindle (a set of microtubule bundles that forms between the separating chromosomes) during late anaphase and contractile ring formation during cytokinesis. During anaphase, activates and targets the guanine nucleotide exchange factor (GEF) ect-2 (Q9U364) to the central spindle, where it can activate the guanosine triphosphatase (GTPase) Rho family member rho-1 (Q22038). rho-1 signalling is controlled by the central spindle. The complex promotes the formation of microtubule bundles acting cooperatively with several other protein complexes to bundle antiparallel microtubules during anaphase. Localization at the central spindle requires the Chromosome passenger complex (CPX-3461). Furthermore, the complex is directly phosphorylated by the Chromosome passenger complex. Phosphorylation of the complex regulates its activity during cytokinesis. The complex may also stimulate rho-1 activation at the cell membrane, which in turn orchestrates contractile ring assembly and constriction during cytokinesis.

Properties: Molecular weight is ~300kDa. The centralspindlin backbone undergoes liquid-liquid phase separation. The condensation of centralspindlin requires two patches of basic residues from ZEN-4 and multiple acidic residues at the intrinsically disordered region of CYK-4 These complementary charged residues are critical for the microtubule bundling activity of centralspindlin and for the assembly of the central spindle.

Gene Ontology: microtubule binding (GO:0008017); spindle midzone assembly (GO:0051255); spindle (GO:0005819); centralspindlin complex (GO:0097149); spindle assembly (GO:0051225)

Components:
1. zen-4 (UniProt Q8MQ03), 2 copies
2. cyk-4 (UniProt Q9XUS9), 2 copies

PDB structures: 7eqc
Evidence: physical interaction evidence used in manual assertion (ECO:0000353); intact:EBI-16154303
References: PMID 11782313, PMID 15854913, PMID 19056985, PMID 34588311